Reaction: UDP + Ceramidetrihexoside = UDP-N-acetyl-alpha-D-glucosamine + LacCer
Not balanced or not checked.
Compounds:
- UDP (MNXM1102128; chebi:58223), C9H11N2O12P2, charge -3, SMILES O=C1C=CN([C@@H]2O[C@H](COP(=O)([O-])OP(=O)([O-])[O-])[C@@H](O)[C@H]2O)C(=O)N1
- Ceramidetrihexoside (MNXM729844; seedM:cpd02942), C39H69N2O18*, charge 0, SMILES [*]C(=O)N[C@@H](CO[C@@H]1O[C@H](CO)[C@@H](O[C@@H]2O[C@H](CO)[C@H](O)[C@H](O[C@@H]3O[C@H](CO)[C@@H](O)[C@H](O)[C@H]3NC(C)=O)[C@H]2O)[C@H](O)[C@H]1O)[C@H](O)/C=C/CCCCCCCCCCCCC
- UDP-N-acetyl-alpha-D-glucosamine (MNXM1104529; chebi:57705), C17H25N3O17P2, charge -2, SMILES CC(=O)N[C@H]1[C@@H](OP(=O)([O-])OP(=O)([O-])OC[C@H]2O[C@@H](N3C=CC(=O)NC3=O)[C@H](O)[C@@H]2O)O[C@H](CO)[C@@H](O)[C@@H]1O
- LacCer (MNXM732114; seedM:cpd00947), C31H56NO13*, charge 0, SMILES [*]C(=O)N[C@@H](CO[C@@H]1O[C@H](CO)[C@@H](O[C@@H]2O[C@H](CO)[C@H](O)[C@H](O)[C@H]2O)[C@H](O)[C@H]1O)[C@H](O)/C=C/CCCCCCCCCCCCC

The same reaction in each source database:
- ModelSEED: UDP-N-acetylglucosamine + LacCer = UDP + Ceramidetrihexoside

Names: UDP-N-acetyl-D-glucosamine:D-galactosyl-1,4-beta-D-glucosylceramide beta-1,3-acetylglucosaminyltransferase; R04493; UDP-N-acetyl-D-glucosamine:D-galactosyl-1,4-beta-D-glucosylceramide; beta-1,3-acetylglucosaminyltransferase; lactosylceramide 1,3-N-acetyl-beta-D-glucosaminyltransferase
EC numbers: 2.4.1.206 (lactosylceramide 1,3-N-acetyl-beta-D-glucosaminyltransferase)
Source identifiers: ModelSEED rxn03099
MetaNetX MNXR148767
